MEF2C (myocyte enhancer factor 2C)
Signalling relations curated in SPIKE. Organism: Homo sapiens.

Member of: MEF2 (family)
Upstream: MIR223 inhibits (-) MEF2C [Johnnidis 2008, PMID 18278031]
Upstream: MAPK14 activates (+) MEF2C by phosphorylation [Han 1997, PMID 9069290]
Interacts with: MAPK7 (IP) [PMID 16189514]; YWHAZ (Y2H) [PMID 20936779]; VGLL4 (IP) [PMID 16189514]; COPS5 (Y2H) [PMID 20936779]; HDAC9 (Y2H) [PMID 20936779]; SMAD2 [PMID 11160896]; HDAC4 [PMID 11792813]; MAPK14 (IP) [PMID 16189514]; SPTBN1 (Y2H) [PMID 20936779]; NOTCH2 [PMID 10082551]; EPAS1 (Y2H) [PMID 20936779]